Leukotriene metabolic pathway
Homo sapiens pathway, WikiPathways WP5171
Classified as: cerebral infarction; leukotriene metabolic pathway; leukotriene C4 synthase deficiency pathway; autosomal dominant nonsyndromic deafness; cerebrovascular disease; gamma-glutamyl transpeptidase deficiency; glutathionuria disease pathway; brain ischemia

This pathway shows an overview of leukotrienes biosynthesis and metabolism. Leukotrienes are a group of biologically active lipid mediators who are derived pre-dominantly from arachidonic acid via the 5-lipoxygenase pathways. This pathway follow two routes, one include cysteinyl leukotrienes (LTC4, LTD4 and LTE4), the second starting at LTB4. 

This pathway is linked to five disorders, out of which three are caused by hereditary primary defects in one enzyme also know as Inherited Metabolic Disorders or IMDs/IEMs (disorders depicted in pink). The clinical presentation of LTC4 synthase deficiency includes muscular hypotonia, psychomotor retardation, microcephaly and failure to thrive. The other two defects, gamma-glutamyl transpeptidase deficiency (GGT1 protein, also know as Glutathionuria) and membrane-bound dipeptidase deficiency (DPEP1 protein, responsible for a wide range of dipeptides hydrolytic reactions), have been studied to a lesser degree. Two additional disorders can be linked to this pathway: an increased risk of ischemic stroke is linked to the 5-LOAP protein (PMID:15640973 and 14770184) and deafness (ABCC1 autosomical dominant disorder, found in one family, severe hearing loss as adult, the relationship between the phenotype and gene is provisional).

This pathway was inspired by Chapter 38 of the book of Blau (ISBN 3642403360 (978-3642403361)).

How the pathway is wired (the order is not curated; it follows the arrows of the diagram):
1. Arachidonic acid leads to [Eicosanoid metabolism via cytochrome P450 monooxygenases pathway]
2. Arachidonic acid leads to [Arachidonate epoxygenase / epoxide hydrolase]
3. Arachidonic acid is converted to 5-HPETE (catalysed by 5-LOAP (ALOX5AP), 5-LO (ALOX5); Rhea 17486; PMID 24282679, 24893149, 3006030, 31664810, 8615788, 8631361)
4. 5-HPETE is converted to LTA4 (catalysed by 5-LO (ALOX5); Rhea 17962; PMID 24282679, 24893149, 3006030, 8631361)
5. LTA4 is converted to LTB4 (catalysed by LTA4H; Rhea 22325; PMID 1897988, 23504711, 2995393, 15078870)
6. LTA4 is converted to LTC4 (also taking part, side not shown in the drawing: Glutathione; catalysed by LTC4S; linked disease: LTC4 synthase deficiency; Rhea 17619; PMID 27791009, 7937884, 9554994)
7. LTB4 is converted to 12-Oxo-LTB4 (catalysed by PTGR1; Rhea 50609; Found in reactome reaction: arachidonic acid metabolism; PMID 25619643)
8. LTB4 is converted to 20-hydroxy-LTB4 (catalysed by CYP4F3; Rhea 22177; PMID 10833273, 15364545, 17341693, 8026587, 9539102, 9675028, 9799565)
9. 20-hydroxy-LTB4 is converted to 20-oxo-LTB4 (catalysed by CYP4F3; Rhea 48669; PMID 9675028)
10. 20-oxo-LTB4 is converted to 20-COOH-LTB4 (catalysed by CYP4F3; Rhea 48673; looks firs like a conversion from hydroxy to oxo (RHEA:48668) and then from oxo to carboxy (RHEA:48672); PMID 9675028)
11. 20-COOH-LTB4 is converted to 18-COOH-LTB4 (Reactome R-HSA-2161790.2; found in reactome pathway: arachidonic acid metabolism; PMID 12709426, 9862787)
12. 18-COOH-LTB4 is converted to 16-carboxy-LTB4
13. 16-carboxy-LTB4 leads to (C2)-COOH-LTB
14. LTC4 leads to LTC4 (catalysed by ABCC1; Reactome R-HSA-266070.1; Transport activity of ABCC1; PMID 10064732, 2753893)
15. LTC4 is converted to LTD4 (catalysed by GGT1; linked disease: Glutathionuria; Rhea 31564; PMID 21447318)
16. LTC4 is converted to LTD4 (catalysed by GGT5; Rhea 31564; PMID 21447318)
17. LTD4 is converted to LTE4 (catalysed by DPEP1; linked disease: Cysteinylglycinase deficiency; Rhea 48616; DPEP1 is in the undefined reaction direction in RHEA:48616, but not from left-to-right; Reactome Id does say conversion to LTE4 ID:R-HSA-266012.3; PMID 2768222, 3563417, 6293969)
18. LTD4 is converted to LTE4 (catalysed by DPEP2; Rhea 48617; PMID 2768222, 3563417, 6293969)
19. LTE4 is converted to N-acetyl-LTE4 (did not find Rhea. therefore the line is wide so i would not forget; Lit. ref: 2174886 [PMID])
20. LTE4 is converted to 20-hydroxy-LTE4 (catalysed by leukotriene-E4 20-monooxygenase; Rhea 24121; No human literature, only found in rats)
21. LTE4 is converted to 20-carboxy-LTE4 (According to PMID: 2174886, LTE4 is converted to 20-COOH-LTE4 in one direction, omega-oxidation (no specific enzyme mentioned))
22. 20-hydroxy-LTE4 is converted to 20-carboxy-LTE4
23. 20-carboxy-LTE4 is converted to 18-carboxy-LTE4 (According to PMID: 2174886, this is a beta-oxidation (no specific protein mentioned))
24. 18-carboxy-LTE4 is converted to 16-carboxy-LTE4
25. 18-carboxy-LTE4 is converted to 16-COOH-tetranor-LTE3 (catalysed by 2,4-dienoyl-CoA reductase (peroxisomal) (DECR2), 2,4-dienoyl-CoA reductase (mitochondrial) (DECR1); According to PMID:17623009 and PMID:2174886 , this conversion is creating a product called 16-COOH-LTE3 (aka 16-COOH-tetranor-LTE3); PMID 17623009, 2174886)
26. 16-carboxy-LTE4 leads to (C2)-COOH-LTE
27. 16-COOH-tetranor-LTE3 is converted to 14-COOH-hexanor-LTE4 (PMID:17623009, beta-oxidation; PMID 17623009)
28. 5-LOAP (ALOX5AP) leads to Ischemic Stroke (dashed line)
29. ABCC1 leads to Deafness (dashed line)
30. Cysteinylglycinase deficiency leads to [Gamma-glutamyl cycle] (dashed line)
31. DPEP1 leads to [Gamma-glutamyl cycle] (dashed line)

Members (13): DECR2, LTA4H, PTGR1, GGT5, ABCC1, CYP4F3, ALOX5AP, ALOX5, LTC4S, DPEP1, GGT1, DPEP2, DECR1

Compounds: 12-Oxo-LTB4 (CHEBI:27814), 16-COOH-tetranor-LTE3 (CHEBI:74014), 20-hydroxy-LTE4 (CHEBI:28700), LTA4 (CHEBI:15651), (C2)-COOH-LTE, LTC4 (CHEBI:16978), LTE4 (CHEBI:15650), 20-carboxy-LTE4 (CHEBI:134517), 20-hydroxy-LTB4 (CHEBI:15646), Glutathione (CHEBI:16856), Arachidonic acid (CHEBI:15843), 16-carboxy-LTB4, N-acetyl-LTE4 (CHEBI:7210), LTD4 (CHEBI:28666), 20-COOH-LTB4 (CHEBI:27562), 18-carboxy-LTE4 (CHEBI:74017), 20-oxo-LTB4 (CHEBI:63979), (C2)-COOH-LTB, 5-HPETE (CHEBI:15632), 18-COOH-LTB4 (CHEBI:63980), 16-carboxy-LTE4, LTB4 (CHEBI:15647), 14-COOH-hexanor-LTE4 (CHEBI:74019)

Linked pathways: Eicosanoid metabolism via cytochrome P450 monooxygenases pathway; Arachidonate epoxygenase / epoxide hydrolase; Gamma-glutamyl cycle
Diagram labels: Legend; Disease; Metabolite; Protein; Other wikipathways
Notes on components:
- 2,4-dienoyl-CoA reductase (peroxisomal) (DECR2): PMID: 2174886; localization info not provided
- 12-Oxo-LTB4: Found in reactome reaction: arachidonic acid metabolism
- 16-COOH-tetranor-LTE3: Structure from PMID:17623009 is exact match with CHEBI:74014, aka 16-carboxy-17,18,19,20-tetranor-leukotriene E3
- LTE4: PMID: 2174886
- 20-carboxy-LTE4: PMID: 2174886
- 16-carboxy-LTB4: According to Fig.8 from PMID:21526749, might also be called 16-COOH-tetranor-LTB3
- N-acetyl-LTE4: PMID: 2174886
- PTGR1: Found in reactome reaction: arachidonic acid metabolism
- 20-COOH-LTB4: CHEBI id lead to20-hydroxy-20-oxoleukotriene but according to Rhea is the same as 20-carboxy-LTB4
- 20-COOH-LTB4: has both CHEBI: 27562 and 90722 who are very similair and only differ in charge. no charge mentioned in Blau therefero 27562 is chosen
- 18-carboxy-LTE4: aka 18-COOH-LTE4,PMID: 2174886. Structural depiction in PMID:2174886 is exact match with 18-carboxy-19,20-dinor-leukotriene E4 (CHEBI:74017)
- GGT5: GGT5 or GGTLA1
- GGT5: Founde by rhea reaction and than the uniprot search
- ABCC1: Found in reactome reaction: arachidonic acid metabolism
- CYP4F3: CYP4F3 or LTB4H
- 5-LOAP (ALOX5AP): 5-LOAP: 5-lipoxygenase-activating protein found as ALOX5AP
- 5-LO (ALOX5): 5-LO: 5-LO 5-lipoxygenase
- 5-LO (ALOX5): Found as gene ALOX5
- 20-oxo-LTB4: looks firs like a conversion from hydroxy to oxo (RHEA:48668) and then from oxo to carboxy (RHEA:48672)
- 20-oxo-LTB4: found by RHE reactions described above
- 5-HPETE: 5-HPETE: 5-Hydroperoxyeicosatetraenoic acid
- LTC4S: LTC4S: LTC4 synthase
- 5-LO (ALOX5): 5-LO: 5-lipoxygenase
- leukotriene-E4 20-monooxygenase: Found on Rhea in the cross-references section in MetaCyc that leukotriene-E4 20-monooxygenase is involved in this reaction https://biocyc.org/META/NEW-IMAGE?type=REACTION&object=LEUKOTRIENE-E4-20-MONOOXYGENASE-RXN
- leukotriene-E4 20-monooxygenase: BRENDA site: https://www.brenda-enzymes.org/enzyme.php?ecno=1.14.13.34#SYSTEMATIC%20NAME
- leukotriene-E4 20-monooxygenase: PMID: 2174886 N-acyetyl transferase
- 18-COOH-LTB4: Found in reactome reaction: arachidonic acid metabolism
- 18-COOH-LTB4: Full name: 18-hydroxy-18-oxo-dinorleukotriene B4
- DPEP1: DPEP1: membrane-bound dipeptidase
- 16-carboxy-LTE4: Could potentially be CHEBI:74016
- GGT1: GGT1: Gamma-glutamyl transpeptidase
- DPEP2: Full name: Dipeptidase 1
- DPEP2: Found in RHEA reaction with uniprot
- 2,4-dienoyl-CoA reductase (mitochondrial) (DECR1): PMID: 2174886; localization info not provided
- 14-COOH-hexanor-LTE4: Structure from PMID:17623009 is exact match with CHEBI:74019, aka 14-carboxy-15,16,17,18,19,20-hexanor-leukotriene E3
References:
- Wickham S et al. (2011) Gamma-glutamyl compounds: substrate specificity of gamma-glutamyl transpeptidase enzymes. Anal Biochem. PMID 21447318
- Dalli J et al. (2013) The novel 13S,14S-epoxy-maresin is converted by human macrophages to maresin 1 (MaR1), inhibits leukotriene A4 hydrolase (LTA4H), and shifts macrophage phenotype. FASEB J. PMID 23504711
- Sjölinder M et al. (1999) Characterization of a leukotriene C4 export mechanism in human platelets: possible involvement of multidrug resistance-associated protein 1. J Lipid Res. PMID 10064732
- Smyrniotis CJ et al. (2014) ATP allosterically activates the human 5-lipoxygenase molecular mechanism of arachidonic acid and 5(S)-hydroperoxy-6(E),8(Z),11(Z),14(Z)-eicosatetraenoic acid. Biochemistry. PMID 24893149
- Horn T et al. (2013) Functional characterization of genetic enzyme variations in human lipoxygenases. Redox Biol. PMID 24282679
- Kikuta Y et al. (1998) Human leukotriene B4 omega-hydroxylase (CYP4F3) gene: molecular cloning and chromosomal localization. DNA Cell Biol. PMID 9539102
- Rudberg PC et al. (2004) Leukotriene A4 hydrolase: identification of a common carboxylate recognition site for the epoxide hydrolase and aminopeptidase substrates. J Biol Chem. PMID 15078870
- Adachi H et al. (1989) Purification and characterization of human microsomal dipeptidase. J Biochem. PMID 2768222
- Gupta N et al. (1998) Kinetic mechanism of glutathione conjugation to leukotriene A4 by leukotriene C4 synthase. Biochim Biophys Acta. PMID 9554994
- Murphy RC et al. (2007) Biosynthesis and metabolism of leukotrienes. Biochem J. PMID 17623009
- Welsch DJ et al. (1994) Molecular cloning and expression of human leukotriene-C4 synthase. Proc Natl Acad Sci U S A. PMID 7937884
- Sala A et al. (1990) Leukotriene E4 elimination and metabolism in normal human subjects. J Biol Chem. PMID 2174886
- Wheelan P et al. (1999) Metabolic transformations of leukotriene B4 in primary cultures of human hepatocytes. J Pharmacol Exp Ther. PMID 9862787
- Lee CW et al. (1983) Conversion of leukotriene D4 to leukotriene E4 by a dipeptidase released from the specific granule of human polymorphonuclear leucocytes. Immunology. PMID 6293969
- Petrich K et al. (1996) The suppression of 5-lipoxygenation of arachidonic acid in human polymorphonuclear leucocytes by the 15-lipoxygenase product (15S)-hydroxy-(5Z,8Z,11Z,13E)-eicosatetraenoic acid: structure-activity relationship and mechanism of action. Biochem J. PMID 8615788
- Odlander B et al. (1991) Leukotriene A4 hydrolase in the human B-lymphocytic cell line Raji: indications of catalytically divergent forms of the enzyme. Arch Biochem Biophys. PMID 1897988
- Stec DE et al. (2007) Functional polymorphism in human CYP4F2 decreases 20-HETE production. Physiol Genomics. PMID 17341693
- Kikuta Y et al. (1998) Purification and characterization of recombinant human neutrophil leukotriene B4 omega-hydroxylase (cytochrome P450 4F3). Arch Biochem Biophys. PMID 9675028
- Jin R et al. (1998) Role of human CYP4F2 in hepatic catabolism of the proinflammatory agent leukotriene B4. Arch Biochem Biophys. PMID 9799565
- Dalli J et al. (2016) Maresin conjugates in tissue regeneration biosynthesis enzymes in human macrophages. Proc Natl Acad Sci U S A. PMID 27791009
- Kikuta Y et al. (2000) Characterization of human liver leukotriene B(4) omega-hydroxylase P450 (CYP4F2). J Biochem. PMID 10833273
- Rouzer CA et al. (1986) Single protein from human leukocytes possesses 5-lipoxygenase and leukotriene A4 synthase activities. Proc Natl Acad Sci U S A. PMID 3006030
- Lam BK et al. (1989) The identification of a distinct export step following the biosynthesis of leukotriene C4 by human eosinophils. J Biol Chem. PMID 2753893
- De Carolis E et al. (1996) Oxidative inactivation of human 5-lipoxygenase in phosphatidylcholine vesicles. Eur J Biochem. PMID 8631361
- Ivanov I et al. (2019) Mutations of Triad Determinants Changes the Substrate Alignment at the Catalytic Center of Human ALOX5. ACS Chem Biol. PMID 31664810
- Berry KA et al. (2003) Urinary metabolites of leukotriene B4 in the human subject. J Biol Chem. PMID 12709426
- Kalsotra A et al. (2004) Expression and characterization of human cytochrome P450 4F11: Putative role in the metabolism of therapeutic drugs and eicosanoids. Toxicol Appl Pharmacol. PMID 15364545
- Raulf M et al. (1987) Release and functional characterization of the leukotriene D4-metabolizing enzyme (dipeptidase) from human polymorphonuclear leucocytes. Scand J Immunol. PMID 3563417
- Mesa J et al. (2015) Human prostaglandin reductase 1 (PGR1): Substrate specificity, inhibitor analysis and site-directed mutagenesis. Chem Biol Interact. PMID 25619643
- McGee J et al. (1985) Enzymatic hydration of leukotriene A4. Purification and characterization of a novel epoxide hydrolase from human erythrocytes. J Biol Chem. PMID 2995393
- Kikuta Y et al. (1994) Cloning and expression of a novel form of leukotriene B4 omega-hydroxylase from human liver. FEBS Lett. PMID 8026587